A compound

[Properties]
  Formula: As
  Exact mass: 74.9216
  Mol weight: 74.92

[Pathways]
  Chemical carcinogenesis - reactive oxygen species (map05208)

[Networks]
  ERK signaling (cancer) (nt06210)
  Other MAPK signaling (cancer) (nt06211)
  PI3K signaling (cancer) (nt06214)
  TNF signaling (cancer) (nt06223)
  HIF-1 signaling (cancer) (nt06225)
  KEAP1-NRF2 signaling (cancer) (nt06226)

This compound is Arsenic.
KEGG compound C06269
Also called: As

[Comment]
  Arsenic and arsenic compounds
  Oxidation states: +3, +5

[Cross-references]
  CAS: 7440-38-2
  PubChem: 8507
  PDB-CCD: ARS[PDBj]
  NIKKAJI: J3.100C
